UDP-galactose:DAG galactosyltransferase (MGD1, UniProt O81770)

Organism: Arabidopsis thaliana
EC: 2.4.1.46

Function:
UDP-galactose:DAG galactosyltransferase is an enzyme localized to the chloroplast inner membrane that catalyzes a reaction in galactolipid biosynthesis whereby a 1,2-diacyl-sn-glycerol is converted into a 1,2-diacyl-3-O-(beta-D-galactopyranosyl)-sn-glycerol. In Arabidopsis thaliana, UDP-galactose:DAG galactosyltransferase is encoded by three differentially expressed genes (MGD1, MGD2, MGD3) with MGD1 being the major contributor.

Reactions catalysed:
1,2-Diacyl-sn-glycerol + UDP-galactose => 1,2-diacyl-3-O-(β-D-galactopyranosyl)-sn-glycerol + Uridine 5'-diphosphate + Hydrogen Ion